PLZF-RARA fusion to transcriptional repression
KEGG network element N00114, Homo sapiens
Type: Variant

Definition:
PLZF-RARA =| DUSP6

Steps:
1) PLZF-RARA (ZBTB16*) represses expression of DUSP6.

Variants:
7704v1 (PLZF-RARA)  PLZF-RARA fusion

Genes:
ZBTB16; zinc finger and BTB domain containing 16 (GeneID 7704)
DUSP6; dual specificity phosphatase 6 (GeneID 1848)

Network maps:
Acute myeloid leukemia (nt06275)
Transcription (cancer) (nt06240)

Pathways:
Acute myeloid leukemia (hsa05221)

Diseases:
Acute myeloid leukemia (H00003)

References:
Rice KL et al. Comprehensive genomic screens identify a role for PLZF-RARalpha as a positive regulator of cell proliferation via direct regulation of c-MYC. Blood 114:5499-511 (2009) PMID:19855079
